Schematic diagrams illustrating the mechanism by which GSPE protects against IR-induced renal insult by inhibiting the HMGB1-TLR4-p65 pathway
GSPE Inhibits HMGB1 Release, Attenuating Renal IR-Induced Acute Renal Injury and Chronic Renal Fibrosis. Juan Zhan, et al. Int J Mol Sci. 2016 Oct;17(10):1647. PMC5085680, Figure 8

Schematic diagrams illustrating the mechanism by which GSPE protects against IR-induced renal insult by inhibiting the HMGB1-TLR4-p65 pathway. Once tubular epithelial cells suffer IR-induced damage and necrosis, HMGB1 is transported from the nucleus to cytoplasm and released into the extracellular milieu, where they can then bind to TLR4 and promote p65 translocation to the nucleus through autocrine or paracrine signaling. However, all of those effects can be lessened by GSPE. Decreased NF-κB p65 transcription and translation led to less cytokine and chemokine release, which can trigger a pro-inflammatory response and activate immune cells. Decreased tubulointerstitial inflammation can then inhibit the activation of fibroblasts and mitigate the tubular damage. At the same time, successive treatment with GSPE can also inhibit the HMGB1-TLR4-p65 pathway, which leads to not only less inflammation but also the release of the most potent pro-fibrosis cytokine TGF-β. Green arrows mean promotion and red line means inhibition.

Candidate Homo sapiens genes, from OCR of the figure and alias matching: TNF, SERPINE1, IL1B, TLR3, IL6, CCL2, TLR5, TLR10, TLR8, TLR9, TLR1, TGFB1, TLR7, TGFB2, TLR4, TLR2, TGFB3, TLR6
